Reaction: NADH + 2-hydroxy-3-oxosuccinate + H(+) = (2R,3R)-tartrate + NAD(+)
Mass and charge balanced.

The same reaction in each source database:
- KEGG: (R,R)-Tartaric acid + NAD+ <=> 2-Hydroxy-3-oxosuccinate + NADH + H+
- Rhea: (2R,3R)-tartrate + NAD(+) = 2-hydroxy-3-oxosuccinate + NADH + H(+)

Names: tartrate dehydrogenase
EC numbers: 1.1.1.93 (tartrate dehydrogenase)
Source identifiers: KEGG R06180, Rhea 15209
MetaNetX MNXR195583
